# NR2F2
Type: protein
Organism: Homo sapiens
Identifier: P24468
Protein name: COUP transcription factor 2

Curated causal relations that act on it:
- RXRB (Retinoic acid receptor RXR-beta) up-regulates NR2F2 by binding.
  Evidence (PMID 10900149; Homo sapiens): Arp-1/rxr, coup-tfi/rxr, and arp-1/coup-tfi heterodimers bound the fp330-3' site.
- NR3C1 (Glucocorticoid receptor) increases the expression of NR2F2 by transcriptional regulation (indirect).
  Evidence (PMID 14739255; Homo sapiens): Gralpha, but not grbeta, enhanced coup-tfii-induced transactivation of the simple coup-tfii-responsive 7alpha-hydroxylase promoter through the transcriptional activity of its activation function-1 domain, whereas coup-tfii repressed gralpha-induced transactivation of the glucocorticoid-responsive promoter by attracting the silencing mediator for retinoid and thyroid hormone receptors.